EC 2.4.2.63: EGF-domain serine xylosyltransferase

Reaction catalysed:
- L-seryl-[EGF-like domain protein] + UDP-alpha-D-xylose = 3-O-(beta-D-xylosyl)-L-seryl-[EGF-like domain protein] + UDP + H(+)
Comments:
- The enzyme, found in animals and insects, xylosylates at the serine in the C-X-S-X-P-C motif of epidermal growth factor-like (EGF-like) domains.
- The enzyme is bifunctional also being active with UDP-alpha-glucose as donor (EC 2.4.1.376).
Class: Transferases (EC 2.-.-.-) > Glycosyltransferases (EC 2.4.-.-) > Pentosyltransferases (EC 2.4.2.-)
Rhea reactions: L-seryl-[EGF-like domain protein] + UDP-alpha-D-xylose = 3-O-(beta-D-xylosyl)-L-seryl-[EGF-like domain protein] + UDP + H(+) (RHEA:62016)
Pathways recorded on its proteins:
- Protein modification; protein glycosylation (4)

Swiss-Prot proteins (4 in 4 organisms):
- Bos taurus (Bovine): POGLUT1 (Q5E9Q1)
- Homo sapiens (Human): POGLUT1 (Q8NBL1)
- Mus musculus (Mouse): Poglut1 (Q8BYB9)
- Rattus norvegicus (Rat): Poglut1 (G3V9D0)
